Relations of Homo sapiens KRTAP2-2 in Comparative Toxicogenomics Database, through Pathway Commons

KRTAP2-2 is affected by Arsenic [PMID 28242323]; aflatoxin B1 [PMID 27153756]; benzo[a]pyrene [PMID 27901495]; cadmium atom [PMID 36602393]; formaldehyde [PMID 28937961]; genistein [PMID 23019147]; mancozeb [PMID 33396126].